Role and mechanism played by Irisin in heart failure
Irisin, the Myokine: Guardian and Mediator in Cardiovascular System. Tian Lan, et al. Endocrinol Diabetes Metab. 2025 Nov;8(6). PMC12628017, F7

The role and mechanism played by Irisin in heart failure. Irisin plays a pivotal role in augmenting cardiac output in heart failure through three distinct mechanisms. First, Irisin upregulates miRNAs, resulting in the reduction of ROS production and subsequent attenuation of apoptosis. Second, Irisin promotes the upregulation of PGC‐1α, troponin C and troponin T2D, thereby enhancing myocardial function. Finally, Irisin activates the AMPK‐ULK1 signalling pathway, leading to the induction of protective autophagy. The figure was created using Figdraw

Possible Homo sapiens genes, matched automatically to the figure's text: NEUROD1, HNF1B, TNNC1, TNNC2, TNNI1, TNNI2, TNNI3, TNNT1, TNNT2, TNNT3, PRKAA1, PRKAA2, PRKAB1, PRKAB2, PRKAG1, PRKAG2, PRKAG3, PPARGC1A, FNDC5
